MNXR123862: reaction in the MetaNetX namespace

Reaction: formaldehyde + 3,3'-diindolylmethane + H2O = 2 indole-3-methanol
Mass and charge balanced.

The same reaction in each source database:
- MetaCyc RXNQT-4353: 2 indole-3-carbinol => 3,3'-di(indol-3-yl)methane + formaldehyde + H2O
- ModelSEED rxn41489: 2 indole-3-carbinol = H2O + Formaldehyde + 3,3'-diindolylmethane
